Text mining of the figure suggests these Homo sapiens genes: MCTS1, IDI2

Caption: Expression level of unigenes involved in MEP pathway. The number in green represents the expression level of a particular unigene in PGT (log2 of estimate abundance of transcripts by RSEM value). The number in red represents the fold change in expression level when compared to leaf-PGT (log2 fold change between PGT and leaf-PGT). In cases of enzymes with more than one unigene, the unigene with the highest abundance was taken into consideration. The number in brackets represents the number of unigenes identified for each enzyme in the pathway. DXS: 1-deoxy-D-xylulose-5-phosphate (DXP) synthase; DXR: DXP reductoisomerase, MCT:MEP cytidyltransferase, CMK:4-(cytidine 5- diphospho)-2-C-methyl-D-erythritol kinase MCS: 2-C-methyl-D-erythritol 2,4-cyclodiphosphate (ME-2,4cPP) synthase, HDS: 1-hydroxy-2-methyl-2-butenyl 4-diphosphate (HMBPP) synthase, HDR: HMBPP reductase, IPPI : Isopentenyl diphosphate (IPP,C5) Delta-isomerase.
Paper: Next generation sequencing unravels the biosynthetic ability of Spearmint (Mentha spicata) peltate glandular trichomes through comparative transcriptomics. Jingjing Jin, et al. BMC Plant Biol. 2014;14:292. PMC4232691, F5
Pathway figure: Expression level of unigenes involved in MEP pathway
